A drug

Properties:
  Formula: C13H20N2O2. C4H4O4
  Exact mass: 352.1634
  Mol weight: 352.38

Efficacy:
  Analgesic

Class:
  Anti-inflammatory
  DG01504  Nonsteroidal anti-inflammatory drug (NSAID)
  DG01909  Anti-inflammatory drug, salicylic acid derivatives

This drug is Salethamide maleate (USAN).
KEGG drug D05789

Classification:
  Drug groups > Anti-inflammatory > DG01504  Nonsteroidal anti-inflammatory drug (NSAID) > DG01909  Anti-inflammatory drug, salicylic acid derivatives

Cross-references:
  CAS: 24381-55-3
  PubChem: 47207450
  LigandBox: D05789
  NIKKAJI: J244.470D
